A biochemical reaction

Equation
(S)-Hydroxydecanoyl-CoA + NAD+ <=> 3-Oxodecanoyl-CoA + NADH + H+

Compounds
NAD+ (C00003, C21H28N7O14P2)
NADH (C00004, C21H29N7O14P2)
H+ (C00080, H)
(S)-Hydroxydecanoyl-CoA (C05264, C31H54N7O18P3S)
3-Oxodecanoyl-CoA (C05265, C31H52N7O18P3S)

Substrate-product pairs
NAD+ / NADH (RC00001)
(S)-Hydroxydecanoyl-CoA / 3-Oxodecanoyl-CoA (RC00029)

Pathways
Fatty acid elongation (map00062)
Fatty acid degradation (map00071)
Metabolic pathways (map01100)
Fatty acid metabolism (map01212)

Modules
Fatty acid elongation in mitochondria (M00085)
beta-Oxidation (M00087)

The reaction described above: (S)-hydroxydecanoyl-CoA:NAD+ oxidoreductase
KEGG reaction R04743

Enzymes
long-chain-3-hydroxyacyl-CoA dehydrogenase (EC 1.1.1.211)
3-hydroxyacyl-CoA dehydrogenase (EC 1.1.1.35)

Orthologs
3-hydroxyacyl-CoA dehydrogenase (HADH, K00022): human HADH
enoyl-CoA hydratase / 3-hydroxyacyl-CoA dehydrogenase / 3,2-trans-enoyl-CoA isomerase (EHHADH, K07514): human EHHADH
enoyl-CoA hydratase / long-chain 3-hydroxyacyl-CoA dehydrogenase (HADHA, K07515): human HADHA
3-hydroxyacyl-CoA dehydrogenase (fadN, K07516)
enoyl-CoA hydratase/3-hydroxyacyl-CoA dehydrogenase (MFP2, K10527): Arabidopsis MFP2, AIM1

Cross-references
RHEA: 31190
